Reaction: ent-cassa-12,15-diene (MNXM1107105) + diphosphate (MNXM11) = ent-copalyl diphosphate (MNXM720)
Not balanced or not checked.
Compounds:
- ent-cassa-12,15-diene (MNXM1107105; seedM:cpd28857)
- diphosphate (MNXM11; chebi:33019), HO7P2, charge -3, SMILES [H]OP(=O)([O-])OP(=O)([O-])[O-]
- ent-copalyl diphosphate (MNXM720; chebi:58553), C20H33O7P2, charge -3, SMILES C=C1CC[C@@H]2C(C)(C)CCC[C@@]2(C)[C@@H]1CC/C(C)=C/COP(=O)([O-])OP(=O)([O-])[O-]

The same reaction in each source database:
- ModelSEED: H+ + Copalyl diphosphate = PPi + ent-cassa-12,15-diene

Names: RXN4KF-9.c

Source identifiers: ModelSEED rxn28874
MetaNetX MNXR191357
